3-Sulfocatechol
KEGG compound C06336
Also called: 2,3-Dihydroxybenzenesulfonate

Properties
- Formula: C6H6O5S
- Exact mass: 189.9936
- Mol weight: 190.18

Reactions
- 2-Aminobenzenesulfonate + Oxygen + NADH + H+ <=> 3-Sulfocatechol + Ammonia + NAD+ (R05156, EC 1.14.12.14)
- 3-Sulfocatechol + Oxygen + H2O <=> 2-Hydroxymuconate + Sulfite (R07795, EC 1.13.11.2)

Pathways
- Benzoate degradation (map00362)
- Microbial metabolism in diverse environments (map01120)

Cross-references
- PubChem: 8572
- ChEBI: 27802 33565
- J-GLOBAL: J166.319D
